PI3K in immune system
Highly Specialized Role of Forkhead Box O Transcription Factors in the Immune System. Anne S. Dejean, et al. Antioxid Redox Signal. 2011 Feb 15;14(4):663-674. PMC3021368, F2

PI3K in immune system. The PI3K signaling pathway is activated via specific receptors, including the BCR and CD19 expressed by B cells, TCR, CD28, or ICOS expressed on T cells, NK cell receptors but also cytokine and chemokine receptors and TLRs. This pathway regulates many cellular process involved in immune cells development, survival, proliferation, and functions. Akt, serine/threonine protein kinase, also known as protein kinase B; BCR, B cell antigen receptor; ICOS, inducible costimulator; IL, interleukin; NK cells, natural killer cells; PI3K, phosphatidylinositol 3-kinase; TCR, T cell antigen receptor; TLR, toll-like receptor.

Automatic matches of the figure's words to Homo sapiens gene names (unchecked): CD19, BCR, CD28, ICOS
